Organisms with evidence: Escherichia coli str. K-12 substr. MG1655, Ruta graveolens, Pseudomonas aeruginosa PAO1, Saccharolobus solfataricus, Thermotoga maritima, Thauera aromatica, Aromatoleum evansii, Allostigmatella aurantiaca Sg a15, Pseudomonas aeruginosa PA14
Source: MetaCyc
The source copy stores no step order; order and directions below are inferred from shared metabolites.

Reactions in order:
1. chorismate + L-glutamine => H+ + anthranilate + L-glutamate + pyruvate (EC 4.1.3.27)
   enzyme: anthranilate synthase [Escherichia coli], encoded by trpE (b1264) + trpD (b1263); cofactors: Mg2+; inhibited by L-tryptophan (noncompetitive), L-tryptophan (competitive), 7-methyl-L-tryptophan (competitive); located in cytosol
   enzyme: anthranilate synthase [Ruta graveolens], encoded by AANTSYNB (Q41156)
   enzyme: anthranilate synthase [Pseudomonas aeruginosa], encoded by phnB (PA1002) + phnA (PA1001), trpG (PA0649) + trpE (PA0609)
   enzyme: anthranilate synthase [Sulfolobus solfataricus], encoded by trpE (SSO0893) + trpG (SSO0894); inhibited by L-tryptophan (competitive)
   enzyme: anthranilate synthase [Thermotoga maritima], encoded by trpE (TM_0142) + trpGD (TM_0141)
2. anthranilate + coenzyme A + ATP => anthraniloyl-CoA + AMP + diphosphate (EC 6.2.1.32)
   enzyme: aminobenzoate-CoA ligase, gene not recorded (protein anaerobic aminobenzoate-CoA ligase)
   enzyme: 2-aminobenzoate-CoA ligase [Thauera aromatica], encoded by bcla (Q8GQN9)
   enzyme: aminobenzoate-CoA ligase [Azoarcus evansii], encoded by bzda (Q8VUF1)
   enzyme: 2-aminobenzoate-CoA ligase [Azoarcus evansii], encoded by abmG1 (Q93FC0), abmG2 (Q93FB2)
   enzyme: anthranilate-CoA ligase [Allostigmatella aurantiaca Sg a15], encoded by auaEII (F3Y661); cofactors: Mg2+
   enzyme: anthranilate-CoA ligase, encoded by rauF (S6BVH5)
   enzyme: anthranilate-coenzyme A ligase [Pseudomonas aeruginosa], encoded by pqsA (PA0996)
3. anthraniloyl-CoA + a [PqsD protein]-L-cysteine => a [PqsD protein]-S-anthraniloyl-L-cysteine + coenzyme A
   enzyme: anthraniloyl-CoA malonyltransferase [Pseudomonas aeruginosa], encoded by pqsD (PA0999)
   follows step 4
4. a [PqsD protein]-S-anthraniloyl-L-cysteine + malonyl-CoA + H+ => (2-aminobenzoyl)acetyl-CoA + CO2 + a [PqsD protein]-L-cysteine
   enzyme: anthraniloyl-CoA malonyltransferase [Pseudomonas aeruginosa], encoded by pqsD (PA0999)
5. (2-aminobenzoyl)acetyl-CoA + H2O => (2-aminobenzoyl)acetate + coenzyme A + H+ (EC 3.1.2.32)
   enzyme: 2-aminobenzoylacetyl-CoA thioesterase [Pseudomonas aeruginosa], encoded by pqsE (PA1000)
6. octanoyl-CoA + a [PqsC protein]-L-cysteine => a [PqsC protein]-S-octanoyl-L-cysteine + coenzyme A
   enzyme: 2-aminobenzoyloctanoate synthase [Pseudomonas aeruginosa], encoded by pqsB (PA0997), pqsC (PA0998)
   follows step 7
7. (2-aminobenzoyl)acetate + a [PqsC protein]-S-octanoyl-L-cysteine + H+ => 1-(2-aminophenyl)decane-1,3-dione + a [PqsC protein]-L-cysteine + CO2
   enzyme: 2-aminobenzoyloctanoate synthase [Pseudomonas aeruginosa], encoded by pqsB (PA0997), pqsC (PA0998)
   follows step 5
8. 1-(2-aminophenyl)decane-1,3-dione => 2-heptyl-4-quinolone + H2O
   enzyme: 2-aminobenzoyloctanoate synthase [Pseudomonas aeruginosa], encoded by pqsB (PA0997), pqsC (PA0998)
9. 2-heptyl-4-quinolone + NADH + oxygen + H+ => 2-heptyl-3-hydroxy-4-quinolone + NAD+ + H2O (EC 1.14.13.182)
   enzyme: 2-heptyl-3-hydroxy-4(1H)-quinolone synthase [Pseudomonas aeruginosa], encoded by pqsH (PA2587)
10. (2-aminobenzoyl)acetyl-CoA => 4-hydroxy-2(1H)-quinolone + coenzyme A (spontaneous)
   follows step 4

Genes (19): trpE, trpD, AANTSYNB, phnB, phnA, trpG, trpGD, bcla, bzda, abmG1, auaEII, abmG2, rauF, pqsA, pqsD, pqsE, pqsB, pqsC, pqsH

The pathway described above is: superpathway of quinolone and alkylquinolone biosynthesis

Identifier: PWY-6662
Pathway class: Secondary Metabolite Biosynthesis
Sub-pathways: 2-heptyl-3-hydroxy-4(1H)-quinolone biosynthesis; 4-hydroxy-2(1H)-quinolone biosynthesis
Expected taxonomic range: Bacteria
Key reactions: 2-heptyl-3-hydroxy-4(1H)-quinolone synthase
